N-Formyldemecolcine (cpd16517) in ModelSEED biochemistry

formula C22H25NO6, charge 0, mass 399.0; SMILES COc1cc2c(c(OC)c1OC)-c1ccc(OC)c(=O)cc1[C@@H](N(C)C=O)CC2; InChIKey HTWMEJLBEVTMMZ-INIZCTEOSA-N

KEGG C16710; MetaCyc CPD-14544

Formed in:
- O-Methylandrocymbine <=> N-Formyldemecolcine (rxn12096)
- Colcemid => N-Formyldemecolcine (rxn12097)
- O2 + O-Methylandrocymbine <=> H2O + H+ + N-Formyldemecolcine (rxn41006)
Consumed in:
- H2O + N-Formyldemecolcine => Formate + Colcemid (rxn15738)